MNXR97705: Dolichol diffusion, human (CHO)

Reaction: Dolichol [side 1] = Dolichol [side 2]
Mass and charge balanced. Transport between compartments.
Compounds:
- Dolichol (MNXM737450; biggM:dolichol)

The same reaction in each source database:
- BiGG DOLICHOL_ter (Dolichol diffusion, human (CHO)): Dolichol C15H28O [cytosol] = Dolichol C15H28O [endoplasmic reticulum]
